Organism: Homo sapiens
Category: Drug Action

Compounds and other labels in the diagram
Antrafenine

Pathway: Antrafenine Drug Metabolism Action Pathway (PW145424)